Salvianolic Acid B Enhances Hepatic Differentiation of Human Embryonic Stem Cells Through Upregulation of WNT Pathway and Inhibition of Notch Pathway
Salvianolic Acid B Enhances Hepatic Differentiation of Human Embryonic Stem Cells Through Upregulation of WNT Pathway and Inhibition of Notch Pathway. Jiamei Chen, et al. Stem Cells Dev. 2018 Feb 15;27(4):252-261. PMC5813732, F7

Illustration of the effects of Sal B on hepatocyte differentiation from human ESC. Under the culture conditions with HGF and FGF4, the Wnt signaling pathway was activated to regulate hepatocyte differentiation from human ESC. Free β-catenin after dephosphorylation was translocated into the nucleus where β-catenin binds to LEF1/TCF3 to trigger the expressions of the downstream genes, including those that promote hepatocyte differentiation, c-Myc and cyclin D1, which facilitate cell proliferation, as well as Numb, which acts as a negative regulator of the Notch signaling pathway to inhibit cholangiocyte differentiation, is also upregulated. Thus, Sal B treatment upregulates the Wnt signaling pathway (red arrow) to enhance hepatocyte differentiation and downregulates the Notch signaling pathway to inhibit cholangiocyte differentiation (red T).

Possible Homo sapiens genes, matched automatically to the figure's text: HGF, FGF4, NUMB, LEF1, TCF3, CCND1
